Kinase or kinase group: BTK (Bruton tyrosine kinase)
Species: Homo sapiens
Database: Phospho.ELM

Substrates and sites (7):
- BMX (BMX non-receptor tyrosine kinase): Y216; Y224
- BTK (Bruton tyrosine kinase): Y551; Y223
- GTF2I (general transcription factor IIi): Y398; Y503; Y248
- ITK (IL2 inducible T cell kinase): Y180
- PLCG2 (phospholipase C gamma 2): Y1217; Y1197; Y753; Y759
- TEC (tec protein tyrosine kinase): Y206
- WAS (WASP actin nucleation promoting factor): Y291
